Reaction: NADP(+) + a 2,3,4-saturated (3R)-3-hydroxyacyl-CoA = a 2,3,4-saturated 3-oxoacyl-CoA + NADPH
Not balanced or not checked.
Compounds:
- NADP(+) (MNXM5; chebi:58349), C21H25N7O17P3, charge -3, SMILES NC(=O)C1=CC=C[N+]([C@@H]2O[C@H](COP(=O)([O-])OP(=O)([O-])OC[C@H]3O[C@@H](N4C=NC5=C4N=CN=C5N)[C@H](OP(=O)([O-])[O-])[C@@H]3O)[C@@H](O)[C@H]2O)=C1
- a 2,3,4-saturated (3R)-3-hydroxyacyl-CoA (MNXM731620; metacycM:D-3-HYDROXYACYL-COA), C25H37N7O18P3S*, charge -4, SMILES [*]C[C@@H](O)CC(=O)SCCNC(=O)CCNC(=O)[C@H](O)C(C)(C)COP(=O)([O-])OP(=O)([O-])OC[C@H]1O[C@@H](N2C=NC3=C2N=CN=C3N)[C@H](O)[C@@H]1OP(=O)([O-])[O-]
- a 2,3,4-saturated 3-oxoacyl-CoA (MNXM728002; metacycM:3-KETOACYL-COA), C25H35N7O18P3S*, charge -4, SMILES [*]CC(=O)CC(=O)SCCNC(=O)CCNC(=O)[C@H](O)C(C)(C)COP(=O)([O-])OP(=O)([O-])OC[C@H]1O[C@@H](N2C=NC3=C2N=CN=C3N)[C@H](O)[C@@H]1OP(=O)([O-])[O-]
- NADPH (MNXM738702; chebi:57783), C21H26N7O17P3, charge -4, SMILES NC(=O)C1=CN([C@@H]2O[C@H](COP(=O)([O-])OP(=O)([O-])OC[C@H]3O[C@@H](N4C=NC5=C4N=CN=C5N)[C@H](OP(=O)([O-])[O-])[C@@H]3O)[C@@H](O)[C@H]2O)C=CC1

The same reaction in each source database:
- MetaCyc: a 2,3,4-saturated (3R)-3-hydroxyacyl-CoA + NADP+ = a 2,3,4-saturated 3-oxoacyl-CoA + NADPH + H+

Names: acetoacetyl-CoA reductase
EC numbers: 1.1.1.36 (acetoacetyl-CoA reductase)
Source identifiers: MetaCyc RXN-13279
MetaNetX MNXR147412
